Biotin biosynthesis in Bacillus cytotoxicus (strain DSM 22905 / CIP 110041 / 391-98 / NVH 391-98)

Class: Cofactor biosynthesis

Member: Malonyl-[acyl-carrier protein] O-methyltransferase, gene bioC (Bcer98_2814), UniProt A7GSD9, EC 2.1.1.197
  malonyl-[ACP] + S-adenosyl-L-methionine = malonyl-[ACP] methyl ester + S-adenosyl-L-homocysteine [RHEA:17105]
  Evidence for the pathway: by sequence model
Member: Putative 8-amino-7-oxononanoate synthase, gene bioF (Bcer98_2816), UniProt A7GSE1, EC 2.3.1.47
  6-carboxyhexanoyl-[ACP] + L-alanine + H(+) = (8S)-8-amino-7-oxononanoate + holo-[ACP] + CO2 [RHEA:42288]
  Cofactors: pyridoxal 5'-phosphate

Sub-pathway: biotin from 7,8-diaminononanoate
Step 2 of 2: Biotin synthase, gene bioB (Bcer98_2813), UniProt A7GSD8, EC 2.8.1.6
  (4R,5S)-dethiobiotin + (sulfur carrier)-SH + 2 reduced [2Fe-2S]-[ferredoxin] + 2 S-adenosyl-L-methionine = (sulfur carrier)-H + biotin + 2 5'-deoxyadenosine + 2 L-methionine + 2 oxidized [2Fe-2S]-[ferredoxin] [RHEA:22060]
  Cofactors: [4Fe-4S] cluster, [2Fe-2S] cluster
  Evidence for the pathway: by sequence model
